Organism: Mycobacterium sp. (strain JLS)

Member: Cobyric acid synthase, gene cobQ (Mjls_2034), UniProt A3PY44
  Function: Catalyzes amidations at positions B, D, E, and G on adenosylcobyrinic A,C-diamide. NH(2) groups are provided by glutamine, and one molecule of ATP is hydrogenolyzed for each amidation.
  Evidence for the pathway: by sequence model

Sub-pathway: adenosylcobalamin from cob(II)yrinate a,c-diamide
Step 7 of 7: Adenosylcobinamide-GDP ribazoletransferase, gene cobS (Mjls_3317), UniProt A3Q1R8, EC 2.7.8.26
  alpha-ribazole + adenosylcob(III)inamide-GDP = adenosylcob(III)alamin + GMP + H(+) [RHEA:16049]
  alpha-ribazole 5'-phosphate + adenosylcob(III)inamide-GDP = adenosylcob(III)alamin 5'-phosphate + GMP + H(+) [RHEA:23560]
  Cofactors: Mg(2+)
  Location: Cell membrane; Multi-pass membrane protein
  Function: Joins adenosylcobinamide-GDP and alpha-ribazole to generate adenosylcobalamin (Ado-cobalamin). Also synthesizes adenosylcobalamin 5'-phosphate from adenosylcobinamide-GDP and alpha-ribazole 5'-phosphate.
  Evidence for the pathway: by sequence model

Pathway: adenosylcobalamin biosynthesis (cofactor biosynthesis) in Mycobacterium sp. (strain JLS).
